CTP biosynthesis via de novo pathway in Bacillus thuringiensis subsp. konkukian (strain 97-27)

Class: Pyrimidine metabolism

Sub-pathway: CTP from UDP
Step 2 of 2: CTP synthase, gene pyrG (BT9727_5022), UniProt Q6HAU5, EC 6.3.4.2
  UTP + L-glutamine + ATP + H2O = CTP + L-glutamate + ADP + phosphate + 2 H(+) [RHEA:26426]
  L-glutamine + H2O = L-glutamate + NH4(+) [RHEA:15889]
  UTP + NH4(+) + ATP = CTP + ADP + phosphate + 2 H(+) [RHEA:16597]
  Regulation: Allosterically activated by GTP, when glutamine is the substrate; GTP has no effect on the reaction when ammonia is the substrate. The allosteric effector GTP functions by stabilizing the protein conformation that binds the tetrahedral intermediate(s) formed during glutamine hydrolysis. Inhibited by the product CTP, via allosteric rather than competitive inhibition.
  Evidence for the pathway: by sequence model
